SynGO synapse annotation of Pacsin1
GO-CAM causal activity model. Organism: Rattus norvegicus.
Rationale: Fig.5: "NR3A binds the neuron-specific endocytic adaptor PACSIN1/syndapin1" Fig.6: "PACSIN1 mediates NR3A endocytosis" Fig.7: "PACSIN1 reduces the functional surface expression of NR3A-containing triheteromeric NMDARs" Fig.8: "PACSIN1 mediates synaptic removal of NR3A" Note: with perisynaptic the authors mean attached to the lateral side of the PSD.. Experimental description: "Rats were perfused with 4% paraformaldehyde and 0.05-0.6%..."
Gene products: Pacsin1

Annotated activities:
1. activity of Pacsin1 [cell-based assay, confocal microscopy, direct assay, over expression analysis: PMID 16617342]
   part of: regulation of postsynaptic neurotransmitter receptor internalization (occurs in glutamatergic synapse (part of hippocampal formation)) [PMID 16617342]